Pathway figure: Dysregulation of FBW7 in malignant lymphoproliferative disorders
Paper: Dysregulation of FBW7 in malignant lymphoproliferative disorders. Xin Wan, et al. Front Oncol. 2022;12:988138. PMC9707496, F1

Caption: Schematic diagram of FBW7-mediated oncogene and signaling pathway in T lymphoproliferative malignancies. 1) Dysregulation of FBW7 can reduce cellular levels of Notch intracellular Domain (NICD) degradation, which leads to abnormal activation of Notch pathway, NF-κB pathway, and affect the expression of its downstream substrates c-Myc, cyclin E. 2) T-cell acute lymphocytic leukemia 1 (TAL1) can upregulate miR-223 expression, thus reducing the expression of FBW7 and increasing the expression of downstream substrates c-Myc, Notch1, cyclin E, and Mcl-1 to induce cell proliferation. 3) FBW7 mutations activate the RAF-MEK-ERK pathway, inhibiting BRAF degradation and providing resistance to BET inhibitors.
